DLEU1 (Homo sapiens): relations recorded in Comparative Toxicogenomics Database
Gene-to-gene relations here were derived automatically, often by joining two papers through a shared chemical. They need not mean that one gene acts on the other.

DLEU1 is affected by Arsenic Trioxide [PMID 27829220]; CGP 52608 [PMID 28238834]; aflatoxin B1 [PMID 27153756]; bisphenol A [PMID 31601247]; butan-1-ol [PMID 29432896]; cadmium atom [PMID 35301059]; copper(II) sulfate [PMID 19549813]; cyclosporin A [PMID 20106945, 27989131]; dicrotophos [PMID 28302478]; ethanol [PMID 29432896]; fulvestrant [PMID 31601247]; hydrogen peroxide [PMID 20044591]; isobutanol [PMID 29432896]; silicon dioxide [PMID 25351596]; valproic acid [PMID 23179753, 25979313, 28001369, 29154799]; vorinostat [PMID 27188386].
DLEU1 is in a complex with RORA.